Ligand: BIIL 260
Type: synthetic organic

Targets:
- BLT1 receptor [LTB4R] (antagonist, selective; pKi 8.8; human; PMID 11259574, 17170051)
- BLT1 receptor [LTB4R] (antagonist; pIC50 8.5; human; PMID 11259574, 17170051)